# 23S rRNA (guanine2445-N2)-methyltransferase
EC 2.1.1.173
Class: Transferases > Transferring one-carbon groups > Methyltransferases
Systematic name: S-adenosyl-L-methionine:23S rRNA (guanine2445-N2)-methyltransferase
Also called: ycbY (gene name); rlmL (gene name)

[Reaction]
  S-adenosyl-L-methionine + guanine2445 in 23S rRNA = S-adenosyl-L-homocysteine + N2-methylguanine2445 in 23S rRNA

[Reactions in KEGG]
  S-Adenosyl-L-methionine + rRNA <=> S-Adenosyl-L-homocysteine + rRNA containing N2-methylguanine (R07234)

[Substrates]
  S-adenosyl-L-methionine; guanine2445 in 23S rRNA

[Products]
  S-adenosyl-L-homocysteine; N2-methylguanine2445 in 23S rRNA

[Comment]
  The enzyme methylates 23S rRNA in vitro, assembled 50S subunits are not a substrate [1]. The enzyme specifically methylates guanine2445 at N2 in 23S rRNA.

[Orthologs]
  23S rRNA (guanine2069-N7)-methyltransferase / 23S rRNA (guanine2445-N2)-methyltransferase (rlmKL, K12297): E. coli rlmL
  23S rRNA (guanine2445-N2)-methyltransferase (rlmL, K25137)

[History]
  EC 2.1.1.173 created 1976 as EC 2.1.1.52, part transferred 2010 to EC 2.1.1.173

[References]
  Lesnyak DV et al. Identification of Escherichia coli m2G methyltransferases: I. the ycbY gene encodes a methyltransferase specific for G2445 of the 23 S rRNA. J Mol Biol 364:20-5 (2006) PMID:17010378
